PARP2: pathway-derived functional interactions
Reactome functional interaction network. Organism: Homo sapiens.

PARP2 is acted on by [catalysis] CASP7.
PARP2 is functionally linked, without direction, to [same complex, shared input] TERF2.